ZNF239 (Homo sapiens): relations recorded in Comparative Toxicogenomics Database
This database curates links between chemicals and genes. Its gene-to-gene pairs are inferred by rule, often only because both genes are linked to the same chemical, so the cited papers may not show a direct effect.

ZNF239 has its expression controlled by PPARA [PMID 19710929].
ZNF239 is affected by 17beta-estradiol [PMID 31614463, 36828454]; 2-methylcholine [PMID 21179406]; 2-palmitoylglycerol [PMID 37199045]; Vitamin E [PMID 19244175]; all-trans-retinoic acid [PMID 23724009, 33167477]; aristolochic acid A [PMID 33212167]; arsenite(3-) [PMID 23974009]; atrazine [PMID 22378314]; benzo[a]pyrene [PMID 27901495]; bisphenol A [PMID 36828454]; cisplatin [PMID 27392435]; diallyl trisulfide [PMID 34995734]; hydrogen peroxide [PMID 20044591]; iron dichloride [PMID 35984750]; methylmercury chloride [PMID 28001369]; nickel sulfate [PMID 22714537]; ozone [PMID 35430440]; paracetamol [PMID 26690555]; pirinixic acid [PMID 19710929]; silicon dioxide [PMID 25895662]; sodium arsenite [PMID 22714537]; temozolomide [PMID 31758290]; valproic acid [PMID 24935251, 25979313]; zearalenone [PMID 36828454].